# tryptophan N-monooxygenase
EC 1.14.14.156
Class: Oxidoreductases > Acting on paired donors, with incorporation or reduction of molecular oxygen > With reduced flavin or flavoprotein as one donor, and incorporation of one atom of oxygen into the other donor
Systematic name: L-tryptophan,[reduced NADPH---hemoprotein reductase]:oxygen oxidoreductase (N-hydroxylating)
Also called: tryptophan N-hydroxylase; CYP79B1; CYP79B2; CYP79B3

[Reaction]
* L-tryptophan + 2 [reduced NADPH---hemoprotein reductase] + 2 O2 = (E)-indol-3-ylacetaldoxime + 2 [oxidized NADPH---hemoprotein reductase] + CO2 + 3 H2O (overall reaction)
* (1a) L-tryptophan + [reduced NADPH---hemoprotein reductase] + O2 = N-hydroxy-L-tryptophan + [oxidized NADPH---hemoprotein reductase] + H2O
* (1b) N-hydroxy-L-tryptophan + [reduced NADPH---hemoprotein reductase] + O2 = N,N-dihydroxy-L-tryptophan + [oxidized NADPH---hemoprotein reductase] + H2O
* (1c) N,N-dihydroxy-L-tryptophan = (E)-indol-3-ylacetaldoxime + CO2 + H2O

[Reactions in KEGG]
* L-Tryptophan + 2 [Reduced NADPH---hemoprotein reductase] + 2 Oxygen <=> Indole-3-acetaldehyde oxime + 2 [Oxidized NADPH---hemoprotein reductase] + CO2 + 3 H2O (R08160)
* L-Tryptophan + [Reduced NADPH---hemoprotein reductase] + Oxygen <=> N-Hydroxy-L-tryptophan + [Oxidized NADPH---hemoprotein reductase] + H2O (R09583)
* N-Hydroxy-L-tryptophan + [Reduced NADPH---hemoprotein reductase] + Oxygen <=> N,N-Dihydroxy-L-tryptophan + [Oxidized NADPH---hemoprotein reductase] + H2O (R09584)
* N,N-Dihydroxy-L-tryptophan <=> Indole-3-acetaldehyde oxime + CO2 + H2O (R09585)

[Substrates]
* L-tryptophan; [reduced NADPH---hemoprotein reductase]; O2; N-hydroxy-L-tryptophan; N,N-dihydroxy-L-tryptophan

[Products]
* (E)-indol-3-ylacetaldoxime; [oxidized NADPH---hemoprotein reductase]; CO2; H2O; N-hydroxy-L-tryptophan; N,N-dihydroxy-L-tryptophan

[Pathways]
* Tryptophan metabolism (map00380)
* Glucosinolate biosynthesis (map00966)
* Metabolic pathways (map01100)
* Biosynthesis of secondary metabolites (map01110)

[Comment]
* A cytochrome P-450 (heme-thiolate) protein from the plant Arabidopsis thaliana. This enzyme catalyses two successive N-hydroxylations of L-tryptophan, the first steps in the biosynthesis of both auxin and the indole alkaloid phytoalexin camalexin. The product of the two hydroxylations, N,N-dihydroxy-L-tryptophan, is extremely labile and dehydrates spontaneously. The dehydrated product is then subject to a decarboxylation that produces an oxime. It is still not known whether the decarboxylation is spontaneous or catalysed by the enzyme.

[Orthologs]
* tryptophan N-monooxygenase (CYP79B1_2, K11812): Arabidopsis CYP79B2
* tryptophan N-monooxygenase (CYP79B3, K11813): Arabidopsis CYP79B3

[History]
* EC 1.14.14.156 created 2011 as EC 1.14.13.125, transferred 2018 to EC 1.14.14.156

[References]
* Mikkelsen MD et al. Cytochrome P450 CYP79B2 from Arabidopsis catalyzes the conversion of tryptophan to indole-3-acetaldoxime, a precursor of indole glucosinolates and indole-3-acetic acid. J Biol Chem 275:33712-7 (2000) PMID:10922360
* Hull AK et al. Arabidopsis cytochrome P450s that catalyze the first step of tryptophan-dependent indole-3-acetic acid biosynthesis. Proc Natl Acad Sci U S A 97:2379-84 (2000) PMID:10681464
* Zhao Y et al. Trp-dependent auxin biosynthesis in Arabidopsis: involvement of cytochrome P450s  CYP79B2 and CYP79B3. Genes Dev 16:3100-12 (2002) PMID:12464638
* Naur P et al. CYP79B1 from Sinapis alba converts tryptophan to indole-3-acetaldoxime. Arch Biochem Biophys 409:235-41 (2003) PMID:12464264
